Phenylpropanoid biosynthesis in Corynebacterium striatum
Subsystem of iCstrKCNa01FB23 (BioModels MODEL2304270005), a genome-scale metabolic model of Corynebacterium striatum. It holds 1 reaction.

- ATP + CoA + Ferulate => AMP + Diphosphate + Feruloyl-CoA in the cytosol. Feruloyl coenzyme A synthetase  AMP forming (EC 6.2.1.34), no gene assigned. Rhea 36251, 36252; KEGG R02194; MetaNetX MNXR2251.